Reaction: diphosphate (MNXM11) + CO2 (MNXM13) + 2dmmq7 (MNXM90597) = trans-heptaprenyl diphosphate (MNXM13140) + 1,4-dihydroxy-2-naphthoate (MNXM552)
Not balanced or not checked.
Compounds:
- diphosphate (MNXM11; chebi:33019), HO7P2, charge -3, SMILES [H]OP(=O)([O-])OP(=O)([O-])[O-]
- CO2 (MNXM13; chebi:16526), CO2, charge 0, SMILES O=C=O
- 2dmmq7 (MNXM90597; seedM:cpd11425)
- trans-heptaprenyl diphosphate (MNXM13140; seedM:cpd16218)
- 1,4-dihydroxy-2-naphthoate (MNXM552; chebi:11173), C11H7O4, charge -1, SMILES O=C([O-])C1=C(O)C2=C(C=CC=C2)C(O)=C1

The same reaction in each source database:
- ModelSEED: 1-4-Dihydroxy-2-naphthoate + trans-heptaprenyl diphosphate = CO2 + PPi + 2dmmq7

Names: 1,4-Dihydroxy-2-naphthoate heptaprenyltransferase; rll_239

Source identifiers: ModelSEED rxn11247
MetaNetX MNXR136574
